Organism: Danio rerio (Zebrafish) (Brachydanio rerio)

Member: Tafazzin, gene tafazzin, UniProt F1QCP6, EC 2.3.1.-
  a 1-acyl-sn-glycero-3-phosphate + a 1,2-diacyl-sn-glycero-3-phospho-(1'-sn-glycerol) <=> 1-acyl-sn-glycero-3-phospho-(1'-sn-glycerol) + a 1,2-diacyl-sn-glycero-3-phosphate [RHEA:67748]
  1-hexadecanoyl-2-(9Z,12Z-octadecadienoyl)-sn-glycero-3-phospho-(1'-sn-glycerol) + 1-(9Z-octadecenoyl)-sn-glycero-3-phosphate <=> 1-(9Z)-octadecenoyl-2-(9Z,12Z)-octadecadienoyl-sn-glycero-3-phosphate + 1-hexadecanoyl-sn-glycero-3-phospho-(1'-sn-glycerol) [RHEA:67752]
  1'-[1,2-diacyl-sn-glycero-3-phospho],3'-[1-acyl-sn-glycero-3-phospho]-glycerol + a 1,2-diacyl-sn-glycero-3-phosphocholine <=> a cardiolipin + a 1-acyl-sn-glycero-3-phosphocholine [RHEA:33731]
  1-hexadecanoyl-2-(9Z,12Z-octadecadienoyl)-sn-glycero-3-phosphocholine + 1-hexadecanoyl-sn-glycero-3-phosphocholine <=> 2-(9Z,12Z-octadecadienoyl)-sn-glycero-3-phosphocholine + 1,2-dihexadecanoyl-sn-glycero-3-phosphocholine [RHEA:68988]
  1,2-di-(9Z-octadecenoyl)-sn-glycero-3-phosphocholine + 1-hexadecanoyl-sn-glycero-3-phosphocholine <=> 1-hexadecanoyl-2-(9Z-octadecenoyl)-sn-glycero-3-phosphocholine + 1-(9Z-octadecenoyl)-sn-glycero-3-phosphocholine [RHEA:43816]
  Location: Mitochondrion outer membrane; Peripheral membrane protein; Intermembrane side. Mitochondrion inner membrane; Peripheral membrane protein; Intermembrane side
  Function: Acyltransferase required to remodel newly synthesized phospholipid cardiolipin (1',3'-bis-[1,2-diacyl-sn-glycero-3-phospho]-glycerol or CL), a key component of the mitochondrial inner membrane, with tissue specific acyl chains necessary for adequate mitochondrial function (By similarity). Its role in cellular physiology is to improve mitochondrial performance (By similarity). CL is critical for the coassembly of lipids and proteins in mitochondrial membranes, for instance, remodeling of the acyl groups of CL in the mitochondrial inner membrane affects the assembly and stability of respiratory chain complex IV and its supercomplex forms (By similarity). Catalyzes the transacylation between phospholipids and lysophospholipids, with the highest rate being between phosphatidylcholine (1,2-diacyl-sn-glycero-3-phosphocholine or PC) and CL. Catalyzes both 1-acyl-sn-glycero-3-phosphocholine (lysophosphatidylcholine or LPC) reacylation and PC-CL transacylation, that means, it exchanges acyl groups between CL and PC by a combination of forward and reverse transacylations. Also catalyzes transacylations between other phospholipids such as phosphatidylethanolamine (1,2-diacyl-sn-glycero-3-phosphoethanolamine or PE) and CL, between PC and PE, and between PC and phosphatidate (1,2-diacyl-sn-glycero-3-phosphate or PA), although at lower rate. Not regiospecific, it transfers acyl groups into any of the sn-1 and sn-2 positions of the monolysocardiolipin (MLCL), which is an important prerequisite for uniformity and symmetry in CL acyl distribution. Cannot transacylate dilysocardiolipin (DLCL), thus, the role of MLCL is limited to that of an acyl acceptor. CoA-independent, it can reshuffle molecular species within a single phospholipid class. Redistributes fatty acids between MLCL, CL, and other lipids, which prolongs the half-life of CL. Its action is completely reversible, which allows for cyclic changes, such as fission and fusion or bending and flattening of the membrane. Hence, by contributing to the flexibility of the lipid composition, it plays an important role in the dynamics of mitochondria membranes. Essential for the final stage of spermatogenesis, spermatid individualization (By similarity). Required for the initiation of mitophagy (By similarity). Required to ensure progression of spermatocytes through meiosis (By similarity).
  Evidence for the pathway: by similarity

Pathway: Phospholipid metabolism in Danio rerio (Zebrafish) (Brachydanio rerio).
